Organism: Homo sapiens

Steps in order, forming a cycle whose starting point here is arbitrary:

(1) GST dimers cleave AZA to 6MP
Reaction: AZA + GSH → GS-nitroimidazole + 6MP
Compartment: cytosol
Catalysed by: GSTA1,A2,M1 dimers, glutathione transferase activity (EC 2.5.1.18)
Azathioprine (AZA) was developed as a prodrug to 6-mercaptopurine (6MP) in order to counter the high first-pass metabolism of 6MP in the intestine. A nitroimidazol group was added to 6MP to create AZA. Human glutathione transferases (GSTs) A1-1, A2-2, and M1-1, all highly expressed in human liver, display high enzymatic activity towards AZA, cleaving it to release the antimetabolite 6-mercaptopurine (6MP) (Eklund et al. 2006, Moden & Mannervik 2014). After oral administration AZA is undetectable in blood, while 6MP appears after either oral or iv AZA administration (Lin et al. 1980). This is because, after ingestion, around 88% of AZA is converted to 6MP. The uncatalyzed reaction of AZA with glutathione is estimated to be <1% of the GST-catalyzed reaction. 6MP is released via a tetrahedral intermediate formed by nucleophilic attack of the glutathione thiolate (GS−). The reaction is thought to be promoted by H-bonding or other polar interactions (Zhang et al. 2012). GSTs variants may be associated with AZA efficacy and pharmacokinetics (Lufaco et al. 2019).
Where:
  AZA = azathioprine [Guide to Pharmacology:7120]
  GSH = glutathionate(1-)
  6MP = mercaptopurine [Guide to Pharmacology:7226]
  GSTA1,A2,M1 dimers = any of GSTA1 dimer, GSTA1:GSTA2, GSTA2 dimer, GSTM1 dimer
  GSTA1 dimer = complex of 2 GSTA1
  GSTA1:GSTA2 = complex of GSTA2(2-222), GSTA1
  GSTA2 dimer = complex of 2 GSTA2(2-222)
  GSTM1 dimer = complex of 2 GSTM1
Evidence (PubMed): 6989049, 30987408, 22444596, 24974183, 16717136
Leads to: step 2, step 11, step 15

(2) 6MP--HPRT1-->6TIMP
Reaction: 6MP + PRPP → PPi + 6TIMP
Compartment: cytosol
Catalysed by: HPRT1 tetramer, purine phosphoribosyltransferase activity
6-mercaptopurine (6MP) can be metabolized via three competing pathways; oxidation by xanthine oxidase (XDH), methylation by thiopurine methyl S-transferase (TPMT) and conversion by hypoxanthine-guanine phosphoribosyltransferase (HPRT1).
Hypoxanthine-guanine phosphoribosyltransferase tetramer (HPRT1) catalyzes the transfer of phosphoribosyl from 5-phosphoribosyl 1-pyrophosphate (PRPP) to 6-mercaptopurine (6MP), to form 6-thioinosine 5’-monophosphate (6TIMP) (Krenitsky et al. 1969, Xu et al. 1997). This is the metabolic branch for the formation of the pharmacologically active 6-thioguanine nucleotides (6-TGNs).
Where:
  PRPP = 5-O-phosphonato-alpha-D-ribofuranosyl diphosphate(5-)
  6TIMP = 6-thioinosine-5'-monophosphate(2-)
  HPRT1 tetramer = complex of 4 HPRT1, 8 Mg2+
Evidence (PubMed): 5767308, 9132023
Leads to: step 10, step 8, step 9, step 3

(3) 6TIMP--IMPDH-->6TXMP
Reaction: H2O + 6TIMP + NAD → 6TXMP + NADH + H+
Compartment: cytosol
Catalysed by: IMPDH tetramers, IMP dehydrogenase activity (EC 1.1.1.205)
Inosine 5′-monophosphate dehydrogenase (IMPDH) is a key enzyme in the de novo synthesis of guanine nucleotides and is positioned at the branch point between adenine and guanine biosynthesis. It is also strategically positioned in the metabolic pathway of thiopurines. IMPDH is considered to be the rate-limiting enzyme in the metabolism of thiopurine drugs to 6-thioguanine nucleotides (6-TGNs) (Leyva et al. 1976). IMPDH dehydrogenates 6-thioinosine 5’-monophosphate (6TIMP) to 6-thioxanthosine 5'-monophosphate (6TXMP), an intermediate metabolite in the formation of 6-TGNs.
Where:
  6TXMP = 6-Thioxanthine 5'-monophosphate(2-)
  IMPDH tetramers = any of IMPDH1 tetramer, IMPDH2 tetramer
  IMPDH1 tetramer = complex of 4 IMPDH1
  IMPDH2 tetramer = complex of 4 IMPDH2
Evidence (PubMed): 942489
Leads to: step 10, step 4

(4) 6TXMP--GMPS-->6TGMP
Reaction: 6TXMP + L-Gln + H2O + ATP → AMP + L-Glu + 6TGMP + 2 H+ + PPi
Compartment: cytosol
Catalysed by: GMPS dimer, GMP synthase (glutamine-hydrolyzing) activity (EC 6.3.5.2)
GMP synthase (glutamine-hydrolyzing) (GMPS) is involved in the de novo synthesis of guanine nucleotides which are not only essential for DNA and RNA synthesis, but also provide GTP for cellular processes. GMPS forms a dimer and can act on many drugs that are nucleobase- and nucleoside-based compounds (Welin et al. 2013). Here, 6-thioxanthosine 5'-monophosphate (6TXMP) is transformed to 6-thioguanosine monophosphate (6TGMP), the first 6-thioguanine nucleotide (6-TGN).
Where:
  L-Gln = L-glutamine zwitterion
  L-Glu = L-glutamate(1-)
  6TGMP = 6-Thioguanosine monophosphate(2-)
  GMPS dimer = complex of 2 GMPS
Evidence (PubMed): 23816837
Leads to: step 10, step 5, step 9

(5) 6TGMP--MPK-->6TGDP
Reaction: 6TGMP + ATP → ADP + 6TGDP
Compartment: cytosol
Catalysed by: GUK1, GMP kinase activity (EC 2.7.4.8)
6-thioguanine nucleotides (6-TGNs) consist of 6-thio(deoxy)guanosine 5'-monophosphate (T(d)GMP), -diphosphate (T(d)GDP), and -triphosphate (T(d)GTP), representing the pharmacologically-active metabolites involved in drug action of thiopurines.
Guanylate kinase (GUK1) is an essential nucleoside monophosphate kinase that catalyzes the phosphorylation of guanine-monophosphate (GMP) to yield GDP, an important precursor for nucleotide synthesis (Agarwal et al. 1978). As well as this physiological role, GUK1 converts therapeutic prodrugs into their pharmacologically active metabolites. In this example, GUK1 phosphorylates 6-thioguanosine monophosphate (6TGMP) to 6-thioguanosine diphosphate (6TGDP) (Miller et al. 1977, review in Karran 2006).
Where:
  6TGDP = 6-Thioguanosine diphosphate(3-)
Evidence (PubMed): 211390, 197968, 17277075
Leads to: step 6

(6) 6TGDP--NME1:2-->6TGTP
Reaction: ATP + 6TGDP → ADP + 6TGTP
Compartment: cytosol
Catalysed by: NME1:NME2 hexamer, nucleoside diphosphate kinase activity (EC 2.7.4.6)
6-thioguanine nucleotides (6-TGNs) consist of 6-thio(deoxy)guanosine 5'-monophosphate (T(d)GMP), -diphosphate (T(d)GDP), and -triphosphate (T(d)GTP), representing the pharmacologically-active metabolites involved in drug action of thiopurines.
Nucleoside diphosphate kinase (NME) plays a major role in the synthesis of nucleoside triphosphates other than ATP. NME1 forms a hexameric complex with NME2 and this complex is thought to phosphorylate 6-thioguanosine diphosphate (6TGDP) to 6-thioguanosine triphosphate (6TGTP) (Karner et al. 2010).
Where:
  6TGTP = 6 thioguanosine triphosphate(4-)
  NME1:NME2 hexamer = complex of 3 NME2(1-152), 3 NME1
Evidence (PubMed): 20216118
Leads to: step 7

(7) p-VAV1,2,3 exchange 6TGTP for GDP on RAC1
Reaction: RAC1:GDP [plasma membrane] + 6TGTP [cytosol] → RAC1:6TGTP [plasma membrane] + GDP [cytosol]
Catalysed by: p-VAV family [cytosol], guanyl-nucleotide exchange factor activity
The guanine nucleotide exchange factors 1-3 (VAV1,2,3) act as guanine nucleotide exchange factors (GEFs) for Ras-related C3 botulinum toxin substrate (RAC1), catalysing the exchange of bound GDP for GTP (Heo et al. 2005, Jaiswal et al. 2013). To be fully active, VAV proteins are tyrosine-phosphorylated (Teramoto et al. 1997).
One of the active metabolites of azathioprine (6-thioguanosine triphosphate, 6TGTP) can block RAC1 activity by binding to it instead of GTP (presumably mediated by VAV proteins), thus converting a costimulatory signal into an apoptotic signal (Tiede et al. 2003).
Where:
  RAC1:GDP = complex of GDP, RAC1
  RAC1:6TGTP = complex of GDP, RAC1
  p-VAV family = any of p-Y174-VAV1, p-Y172-VAV2, p-Y173-VAV3
  p-Y174-VAV1: with O4'-phospho-L-tyrosine at 174
  p-Y172-VAV2: with O4'-phospho-L-tyrosine at 172
  p-Y173-VAV3: with O4'-phospho-L-tyrosine at 173
Evidence (PubMed): 23096567, 9099726, 12697733, 15850391

(8) 6TIMP--TPMT-->6MeTIMP
Reaction: SAM + 6TIMP → 6MeTIMP + H+ + SAH
Compartment: cytosol
Catalysed by: TPMT, thiopurine S-methyltransferase activity (EC 2.1.1.67)
Thiopurine methyltransferase (TPMT) can methylate thiopurine drugs and its metabolites (Weinshilboum et al. 1978). The methylation of 6-thioinosine 5’-monophosphate (6TIMP) leads to formation of 6-methylthioinosine monophosphate (6MeTIMP). Although an inactive metabolite in terms of inhibiting DNA and RNA synthesis, 6MeTIMP is still capable of inhibiting purine de novo synthesis (Bökkerink et al. 1993, Karim et al. 2013).
Where:
  SAM = S-adenosyl-L-methionine zwitterion
  6MeTIMP = methylthioinosine monophosphate [PubChem Compound:3037883]
  SAH = S-adenosyl-L-homocysteine zwitterion
Evidence (PubMed): 7682415, 657528, 23811272
Leads to: step 10, step 9

(9) ABCC4 transports TPMP substrates from cytosol to extracellular region
Reaction: ABCC4 TPMP substrates [cytosol] + H2O [cytosol] + ATP [cytosol] → ADP [cytosol] + Pi [cytosol] + ABCC4 TPMP substrates [extracellular region]
Catalysed by: ABCC4 [plasma membrane], ATPase-coupled transmembrane transporter activity (EC 7.2.2)
ABCC4 is a multidrug resistance protein (MRP4) which can transport a wide range of organic anions but especially nucleotides and nucleotide analogues. When overexpressed, ABCC4 can lower the intracellular concentration of nucleoside/nucleotide analogues such as 6-mercaptopurine (6MP), after its conversion into its respective nucleotides (Wielinga et al. 2002, Ritter et al. 2005, Peng et al. 2008). This may lead to an impaired ability of 6MP to inhibit cell proliferation.
Where:
  ABCC4 TPMP substrates = any of 6MeTIMP, 6TGMP, 6TIMP
Evidence (PubMed): 15747503, 12435799, 17996297

(10) ABCC5 transports TPMP substrates from cytosol to extracellular region
Reaction: H2O [cytosol] + ATP [cytosol] + ABCC5 TPMP substrates [cytosol] → ABCC5 TPMP substrates [extracellular region] + ADP [cytosol] + Pi [cytosol]
Catalysed by: ABCC5 [plasma membrane], ATPase-coupled transmembrane transporter activity (EC 7.2.2)
ABCC5 is a multidrug resistance protein (MRP5) which can transport a wide range of organic anions but especially nucleotides and nucleotide analogues. When overexpressed, ABCC5 can lower the intracellular concentration of nucleoside/nucleotide analogues such as 6-mercaptopurine (6MP), after its conversion into its respective nucleotides (Wijnholds et al. 2000, Ritter et al. 2005, Peng et al. 2008). This may lead to an impaired ability of 6MP to inhibit cell proliferation.
Where:
  ABCC5 TPMP substrates = any of 6MeTIMP, 6TGMP, 6TIMP, 6TXMP
Evidence (PubMed): 15747503, 12435799, 10840050

(11) 6MP--XDH-->6TU
Reaction: 6MP + 2 H2O + 2 NAD → 2 NADH + 6TU + 2 H+
Compartment: cytosol
Catalysed by: XDH dimer, xanthine oxidase activity (EC 1.17.3.2)
6-mercaptopurine (6MP) can be metabolized via three competing pathways; oxidation by xanthine oxidase (XDH), methylation by thiopurine methyl S-transferase (TPMT) and conversion by hypoxanthine-guanine phosphoribosyltransferase (HPRT1).
6-mercaptopurine (6MP) is subjected to high first-pass metabolism due to oxidation in intestinal cells and liver cells by xanthine oxidase (XDH) (Saksela & Raivio 1996, Yamaguchi et al. 2007, Choughule et al. 2014). This reaction produces an inactive metabolite 6-thiouric acid (6TU, via 8-OH-6MP), which is excreted in urine. Patients with low XDH expression can exhibit elevated levels of the toxic antimetabolite 6MP which might result in a higher risk of thiopurine-induced adverse effects (Ding et al. 2021).
Where:
  6TU = 6-Thiourate
  XDH dimer = complex of MPT, FAD(3-), 2 Iron Sulfur Cluster, 2 XDH
  MPT = molybdopterin
Evidence (PubMed): 33929082, 8670112, 24824603, 17301077

(12) GSH cleaves AZA to 6MP
Reaction: GSH + AZA → GS-nitroimidazole + 6MP
Compartment: extracellular region
The GST-catalysed cleavage of azathioprine (AZA) to 6-mercaptopurine (6MP) and a nitroimidazol compound (Chalmers 1974) is prevelant at physiological pH (Von Bahr et al. 1980). Spontaneous cleavage is also possible, providing a minor contribution to AZA catabolism. Several groups have shown that biogenic thiols such as glutathione or cysteine can facilitate the first step of AZA activation, due to the presence of carboxyl, thiol, and amine groups in their molecules (Hoffmann et al. 2001, Chrzanowska et al. 2003).
Evidence (PubMed): 11427067, 14714854, 4458670, 7396978
Leads to: step 14, step 13

(13) SLC29A1,2 transport 6MP from extracellular region to cytosol
Reaction: 6MP [extracellular region] → 6MP [cytosol]
Catalysed by: SLC29A1,2 [plasma membrane], nucleoside transmembrane transporter activity
Candidates for the transport of thiopurines like 6-mercaptopurine (6MP) into the cell include the transporters SLC29A1 (equilibrative nucleoside transporter 1, ENT1) and SLC29A2 (equilibrative nucleoside transporter 2, ENT2). Down-regulation of these influx transporters may play a major role in 6MP resistance of cells (Fotoohi et al. 2006, Peng et al. 2008, Karim et al. 2011).
Where:
  SLC29A1,2 = any of SLC29A1, SLC29A2
Evidence (PubMed): 16530731, 17996297, 21723252
Leads to: step 15

(14) SLC28A2,3 cotransport 6MP and Na+ from extracellular region to cytosol
Reaction: Na+ [extracellular region] + 6MP [extracellular region] → Na+ [cytosol] + 6MP [cytosol]
Catalysed by: SLC28A2,3 [plasma membrane], nucleoside:sodium symporter activity
Candidates for the transport of thiopurines like 6-mercaptopurine (6MP) into the cell include the sodium-dependent transporters SLC28A2 (concentrative Na(+)-nucleoside cotransporter 2, CNT2) and SLC28A3 (concentrative Na(+)-nucleoside cotransporter 3, CNT3). Down-regulation of these influx transporters may play a major role in 6MP resistance of cells (Fotoohi et al. 2006, Peng et al. 2008, Karim et al. 2011).
Where:
  SLC28A2,3 = any of SLC28A2, SLC28A3
Evidence (PubMed): 16530731, 17996297, 21723252
Leads to: step 15

(15) 6MP--TPMT-->6MeMP
Reaction: 6MP + SAM → 6MeMP + H+ + SAH
Compartment: cytosol
Catalysed by: TPMT, thiopurine S-methyltransferase activity (EC 2.1.1.67)
6-mercaptopurine (6MP) can be metabolized via three competing pathways; oxidation by xanthine oxidase (XDH), methylation by thiopurine methyl S-transferase (TPMT) and conversion by hypoxanthine-guanine phosphoribosyltransferase (HPRT1).
6MP can be methylated to 6-methylmercaptopurine (6MeMP) by thiopurine methyltransferase (TPMT) (Weinshilboum et al. 1978). Although 6MeMP is an inactive metabolite, it is still capable of inhibiting purine biosynthesis (Hill & Bennett Jr 1980, Dervieux et al. 2001).
Genetic variability in TPMT enzyme activity is responsible for the majority of the individual differences observed in both the efficacy and toxicity of thiopurines. The TPMT gene exhibits more than 30 genetic polymorphisms that affect its enzymatic activity (Wang & Weinshilboum 2006, Colleoni et al. 2013). TPMT methylation competes with the activation pathway and influences the relative proportion of intracellular active 6-thioguanine nucleotides (6-TGNs) produced by a given individual. Patients with intermediate or absent TPMT activity can produce significantly higher concentrations of 6-TGNs, and can experience potentially life-threatening myelosuppression when treated with standard or even low dose therapy (Lennard & Lilleyman 1989, Lennard et al. 1989, Relling et al. 2011, Dean 2012).
Where:
  6MeMP = 6-methylthiopurine
Evidence (PubMed): 11479220, 657528, 28520349, 2758725, 2585022, 23400745, 4304985, 16550163, 21270794

(16) 6TdGDP--DPK-->6TdGTP
Reaction: 6TdGDP + ATP → ADP + 6TdGTP
Compartment: cytosol
Catalysed by: NME1:NME2 hexamer, nucleoside diphosphate kinase activity (EC 2.7.4.6)
6-thioguanine nucleotides (6-TGNs) consist of 6-thio(dexoy)guanosine 5'-monophosphate (T(d)GMP), -diphosphate (T(d)GDP), and -triphosphate (T(d)GTP), representing the pharmacologically-active metabolites involved in drug action of thiopurines.
Nucleoside diphosphate kinase (NME) plays a major role in the synthesis of nucleoside triphosphates other than ATP. NME1 forms a hexameric complex with NME2 and this complex is thought to phosphorylate 6-thiodeoxyguanosine diphosphate (6TdGDP) to 6-thiodeoxyguanosine triphosphate (6TdGTP) (Karner et al. 2010).
Where:
  6TdGDP = 6 thiodeoxyguanosine diphosphate (3-)
  6TdGTP = 6-thiodeoxyguanosine triphosphate (4-)
Evidence (PubMed): 20216118
Leads to: step 17

(17) NUDT15 dimer dephosphorylates 6TdGTP to 6TdGMP
Reaction: 6TdGTP + H2O → 6TdGMP + PPi
Compartment: cytosol
Catalysed by: NUDT15 dimer, 8-oxo-7,8-dihydrodeoxyguanosine triphosphate pyrophosphatase activity (EC 3.6.1.55)
Nucleotide triphosphate diphosphatase (NUDT15) is thought to catalyze the hydrolysis of nucleoside triphosphates, including the prodrug thiopurine derivatives 6-thio-dGTP and 6-thio-GTP, and stops their incorporation into DNA and RNA respectively (Kasumi et al. 1993, Carter et al. 2015, Hashiguchi et al. 2018). Polymorphisms in NUDT15 are associated with thiopurine intolerance in Asian populations (Tanaka & Saito 2021). Defective NUDT15 alleles show excessive levels of thiopurine active metabolites and toxicity (Moriyama et al. 2016).
Where:
  6TdGMP = 6 thiodeoxyguanosine monophosphate (2-)
  NUDT15 dimer = complex of 2 NUDT15
Evidence (PubMed): 26878724, 8226881, 34442422, 29482072, 26238318
Leads to: step 18

(18) 6TdGMP--MPK-->6TdGDP
Reaction: 6TdGMP + ATP → ADP + 6TdGDP
Compartment: cytosol
Catalysed by: GUK1, GMP kinase activity (EC 2.7.4.8)
6-thioguanine nucleotides (6-TGNs) consist of 6-thio(deoxy)guanosine 5'-monophosphate (T(d)GMP), -diphosphate (T(d)GDP), and -triphosphate (T(d)GTP), representing the pharmacologically-active metabolites involved in drug action of thiopurines.
Guanylate kinase (GUK1) is an essential nucleoside monophosphate kinase that catalyzes the phosphorylation of deoxyguanosine-monophosphate (dGMP) to yield dGDP, an important precursor for nucleotide synthesis (Agarwal et al. 1978). As well as this physiological role, GUK1 converts therapeutic prodrugs into their pharmacologically active metabolites. In this example, GUK1 phosphorylates 6-thiodeoxyguanosine monophosphate (6TdGMP) to 6-thiodeoxyguanosine diphosphate (6TdGDP) (Miller et al. 1977, review in Karran 2006).
Evidence (PubMed): 197968, 211390, 17277075
Leads to: step 16

Participating genes (23): ABCC4, ABCC5, GMPS, GSTA1, GSTA2, GSTM1, GUK1, HPRT1, IMPDH1, IMPDH2, NME1, NME2, NUDT15, RAC1, SLC28A2, SLC28A3, SLC29A1, SLC29A2, TPMT, VAV1, VAV2, VAV3, XDH

These steps make up the pathway: Azathioprine ADME
Reactome R-HSA-9748787; GO: xenobiotic metabolic process (GO:0006805)

Parent pathway: Drug ADME

Thiopurines were originally developed for cancer treatment in the early 1950s, with 6-mercaptopurine (6MP) being the first thiopurine approved by the FDA for the treatment of leukaemia, just two years after its discovery. Azathioprine (AZA), a prodrug of 6MP, was developed by the addition of a nitroimidazol group a few years later to bypass the high first-pass metabolism of 6MP due to oxidation in intestinal cells by xanthine oxidase (XDH). AZA is a thiopurine prodrug, and its pharmacological action is based on the release of the active metabolite 6-mercaptopurine (6MP) which is further metabolised to pharmacoligically active 6-thioguanine nucleotides (6-TGNs). These 6-TGNs achieve their cytotoxic effects in one of four ways
1. Incorporation of 6-thioguanosine triphosphate (6TGTP) into RNA
2. Incorporation of 6-thiodeoxyguanosine triphosphate (6TdGTP) into DNA
3. Inhibition of de novo purine synthesis by methylmercaptopurine nucleotides such as methylthioinosine monophosphate (meTIMP)
4. Inhibition of RAC1 by 6TGTP which induces apoptosis in activated T-cells.
While AZA has been supplanted as an antitumour drug, it remains useful as an immunosuppressant antimetabolite drug indicated to treat rheumatoid arthritis, Crohn's disease, ulcerative colitis, cancer and to prevent rejection in kidney transplant patients (Axelrad et al. 2016, Tominaga et al. 2021).
The molecular steps of AZA metabolism are described in this pathway (Cuffari et al. 1996, Dubinsky 2004). Briefly, oral AZA is rapidly converted to 6MP. Initial 6MP metabolism occurs along competing catabolic (XDH, TPMT) and anabolic (HPRT) enzymatic pathways. Once formed, 6-thiosine 5′-monophosphate (6TIMP) is further metabolized by inosine monophosphate dehydrogenase (IMPDH) and guanosine monophosphate synthetase (GMPS) to 6-thioguanosine 5′monophosphate (6TGMP). 6TGMP is then converted to the pharmacologically-active di- and tri- derivatives by their respective kinases.
Evidence (PubMed): 8949645, 15354273, 27239106, 33584261